Organism: Homo sapiens
Source: HGNC, mainclass

Members (6):
FAIM2, GHITM, GRINA, TMBIM1, TMBIM4, TMBIM6

Category: Transmembrane BAX inhibitor motif containing